Organism: Mus musculus
Source: PhosphoSitePlus regulatory sites

Modified sites with a known effect (3):
- K542 sumoylation: LSLDVPIkMENESGS | function: molecular association, regulation | process: transcription, inhibited | protein binding: ANKRA2 (induced); HDAC5 (induced); HDAC4 (induced) | PMID 19251700
- K583 sumoylation: FPARMHLkTEPDYRQ | function: molecular association, regulation | process: transcription, inhibited | protein binding: ANKRA2 (induced); HDAC5 (induced); HDAC4 (induced) | PMID 19251700
- K660 sumoylation: DCRAPIVkREPLDSP | function: molecular association, regulation | process: transcription, inhibited | protein binding: ANKRA2 (induced); HDAC5 (induced); HDAC4 (induced) | PMID 19251700

Protein: Ahrr (aryl-hydrocarbon receptor repressor)
Protein type: Transcription factor
UniProt: Q3U1U7
